Reaction catalysed:
- DIMBOA + UDP-alpha-D-glucose = DIMBOA beta-D-glucoside + UDP + H(+)
- DIBOA + UDP-alpha-D-glucose = DIBOA beta-D-glucoside + UDP + H(+)
Rhea reactions: DIMBOA + UDP-alpha-D-glucose = DIMBOA beta-D-glucoside + UDP + H(+) (RHEA:15541); DIBOA + UDP-alpha-D-glucose = DIBOA beta-D-glucoside + UDP + H(+) (RHEA:33955)
Cofactors recorded on its proteins: Mg(2+) (2), Ca(2+) (2)

Swiss-Prot proteins (2 in 1 organisms):
- Zea mays (Maize): Bx8 (Q8W2B7), BX9 (B4G072)

This is EC 2.4.1.202, 2,4-dihydroxy-7-methoxy-2H-1,4-benzoxazin-3(4H)-one 2-D-glucosyltransferase.
Other names: DIMBOA glucosyltransferase
Class: Transferases (EC 2.-.-.-) > Glycosyltransferases (EC 2.4.-.-) > Hexosyltransferases (EC 2.4.1.-)
Comments:
- The enzyme is involved in the detoxification of the benzoxazinoids DIBOA (2,4-dihydroxy-2H-1,4-benzoxazin-3(4H)-one) and DIMBOA (2,4-dihydroxy-7-methoxy-2H-1,4-benzoxazin-3(4H)-one) which are stored as the respective non-toxic glucosides in the vacuoles in some plants, most commonly from the family of Poaceae (grasses).
- Benzoxazinoids are known to exhibit antimicrobial, antifeedant, and antiinsecticidal effects and are involved in the interaction of plants with other plants, insects, or microorganisms.
